Organism: Homo sapiens (part 3 of 3)

Steps, following the curated links (steps without a link are placed after those that make their inputs), 48 in all:

34. MBL2 binds SARS-CoV-2 S
Mannose-binding lectin (MBL2), a soluble pattern recognition receptor that recognizes and binds specific surface-bound carbohydrate motifs, such as mannose and fucose, in a Ca²⁺-dependent manner (Turner MW, 1996; Neth O et al., 2000), binds to the spike (S) protein of SARS-CoV-2 (Ali YM et al., 2021; Stravalaci M et al., 2022; Hurler L et al., 2023; Bayarri-Olmos R et al., 2024). The heavily glycosylated viral S contains several oligomannose-type N-glycans ( Watanabe Y et al., 2020; Wang D et al., 2023), which serve as potential binding sites of MBL2 (Stravalaci M et al., 2022; Bayarri-Olmos R et al., 2024). The viral S protein is incorporated into mature virions as a structural component within the S3:M:E:encapsidated SARS coronavirus genomic RNA:7a:O-glycosyl 3a tetramer complex (Yao H et al., 2020; Yan W et al., 2022). MBL2 binding can sterically hinder the interaction between the viral S protein and its receptor, angiotensin-converting enzyme 2 (ACE2), thereby limiting viral entry into host cells (Stravalaci M et al., 2022). Upon binding to the viral S protein, MBL2 activates the lectin pathway of the complement cascade by associating with MBL-associated serine proteases (MASP1 and MASP2), leading to opsonization, membrane attack complex (MAC) formation, and enhanced viral clearance (Ali YM et al., 2021; Stravalaci M et al., 2022). In addition, the nucleocapsid (N) protein of SARS-CoV-2 is thought to contribute to MBL-dependent, MASP2-mediated activation of the lectin pathway (Ali YM et al., 2021; Gao T et al., 2022). However, the precise mechanism of N protein involvement remains unclear, with studies reporting contradictory findings (Bally I et al., 2024; Kocsis A et al., 2024). Complement activation via MBL2 also contributes to the production of pro-inflammatory anaphylatoxins (C3a and C5a), which recruit immune cells and amplify cytokine production. Although complement activation supports viral clearance, excessive or uncontrolled activation may promote hyperinflammation and tissue injury, implicating the lectin pathway in COVID-19-related-immunopathologies (Rambaldi A et al., 2020; Medetalibeyoglu A et al., 2021; Stravalaci M et al., 2022; Hurler L et al., 2023; Bulla R et al., 2023; Takenaka H et al., 2023).
Inputs: Ca2+ + MBL2 dodecamer:MASP1 dimer:MASP2-1 dimer + S3:M:E:encapsidated SARS-CoV-2 genomic RNA: 7a:O-glycosyl 3a tetramer
Outputs: S3:M:E:encapsidated SARS-CoV-2 genomic RNA: 7a:O-glycosyl 3a tetramer:MBL2 dodecamer:MASP1 dimer:MASP2-1 dimer:Ca2+
Compartment: extracellular region
Where:
  MBL2 dodecamer:MASP1 dimer:MASP2-1 dimer = complex of MBL2 dodecamer, MASP2-1 dimer, MASP1 dimer
  MBL2 dodecamer = complex of 4 MBL2 trimer
  MBL2 trimer = complex of 3 MBL2
  MASP2-1 dimer = complex of 2 MASP2-1
  MASP1 dimer = complex of 2 MASP1(20-699)
  S3:M:E:encapsidated SARS-CoV-2 genomic RNA: 7a:O-glycosyl 3a tetramer = complex of S3:M lattice:E protein, 7a:O-glycosyl 3a tetramer, encapsidated SARS-CoV-2 genomic RNA
  S3:M lattice:E protein = complex of 75 fully glycosylated Spike trimer, M lattice, 3 Ub-3xPalmC-E pentamer
  fully glycosylated Spike trimer = complex of 3 fully glycosylated Spike
  fully glycosylated Spike: with N4-(N-acetylamino)glucosyl-L-asparagine at 1074, N4-(N-acetylamino)glucosyl-L-asparagine at 122, N4-(N-acetylamino)glucosyl-L-asparagine at 603, N4-(N-acetylamino)glucosyl-L-asparagine at 61, N4-(N-acetylamino)glucosyl-L-asparagine at 709, N4-(N-acetylamino)glucosyl-L-asparagine at 717, N4-(N-acetylamino)glucosyl-L-asparagine at 801, N4-(N-acetylamino)glucosyl-L-asparagine at 234, palmitoylated-L-cysteine, N4-(N-acetylamino)glucosyl-L-asparagine at 1098, N4-(N-acetylamino)glucosyl-L-asparagine at 1134, N4-(N-acetylamino)glucosyl-L-asparagine at 1173, N4-(N-acetylamino)glucosyl-L-asparagine at 149, N4-(N-acetylamino)glucosyl-L-asparagine at 165, N4-(N-acetylamino)glucosyl-L-asparagine at 17, N4-(N-acetylamino)glucosyl-L-asparagine at 282, N4-(N-acetylamino)glucosyl-L-asparagine at 331, N4-(N-acetylamino)glucosyl-L-asparagine at 343, N4-(N-acetylamino)glucosyl-L-asparagine at 616, N4-(N-acetylamino)glucosyl-L-asparagine at 657, N4-(N-acetylamino)glucosyl-L-asparagine at 74, N4-(N-acetylamino)glucosyl-L-asparagine at 1158, N4-(N-acetylamino)glucosyl-L-asparagine at 1194
  M lattice = complex of 600 M(1-221), 600 N-glycan M {N-glycosylated residue at 5}
  Ub-3xPalmC-E pentamer = complex of 5 Ub-3xPalmC-E
  Ub-3xPalmC-E: with palmitoylated-L-cysteine at 40, palmitoylated-L-cysteine at 43, palmitoylated-L-cysteine at 44, ubiquitinylated lysine at 63
  7a:O-glycosyl 3a tetramer = complex of 7a, O-glycosyl 3a tetramer
  O-glycosyl 3a tetramer = complex of 4 O-glycosyl 3a
  O-glycosyl 3a: with O-glycosyl-L-threonine
  encapsidated SARS-CoV-2 genomic RNA = complex of m7G(5')pppAm-capped, polyadenylated SARS-CoV-2 genomic RNA (plus strand) (MN908947.3), 150 N dimer
  m7G(5')pppAm-capped, polyadenylated SARS-CoV-2 genomic RNA (plus strand) (MN908947.3): with 5'-end (N7-methyl 5'-triphospho-guanosine)-(2'-O-methyl-adenosine)(2−) residue at 1, Poly(A) at 29903
  N dimer = complex of 2 SUMO1-K62-ADPr-p-11S,2T-metR95,177-N {adenosine diphosphoribosyl (ADP-ribosyl) modified residue, O-phospho-L-serine at 188, O-phospho-L-serine at 206, O-phospho-L-serine at 176, O-phospho-L-serine at 180, O-phospho-L-serine at 184, O-phospho-L-serine at 194, O-phospho-L-threonine at 198, O-phospho-L-serine at 202, O-phospho-L-serine at 201, O-phospho-L-threonine at 205, O-phospho-L-serine at 23, O-phospho-L-serine at 79, O-phospho-L-serine at 183, omega-N-methyl-L-arginine at 95, omega-N-methyl-L-arginine at 177, sumoylated lysine at 61}
  S3:M:E:encapsidated SARS-CoV-2 genomic RNA: 7a:O-glycosyl 3a tetramer:MBL2 dodecamer:MASP1 dimer:MASP2-1 dimer:Ca2+ = complex of Ca2+, MBL2 dodecamer:MASP1 dimer:MASP2-1 dimer, S3:M:E:encapsidated SARS-CoV-2 genomic RNA: 7a:O-glycosyl 3a tetramer
References, PMID: 33515713, 37354227, 37051252, 37369511, 10639434, 35087058, 39720734, 32943233, 32979942, 35102342, 36100602, 37398656, 38911852, 8961631, 39000451, 34290717
Leads on, in another pathway, to: Activation of MASPs

35. SARS-CoV-2 S binds SFTPD 12mer
Surfactant protein D (SP-D or SFTPD) binds to to the subunit S1 of spike glycoprotein (S) of SARS-CoV-2 as shown by ELISA binding assay (Hsieh MH et al. 2021; Arroyo R et al. 2021; Madan T et al. 2021). This interaction inhibits binding of S to angiotensin-converting enzyme 2 (ACE2) receptor and prevents the entry and replication of SARS-CoV-2 in ACE2-expressing human embryonic kidney 293T (HEK293T) cells (Hsieh MH et al. 2021). Similarly, SFTPD inhibits viral replication in human epithelial Caco-2 cells in a dose-dependent manner (Arroyo R et al. 2021). In addition, SFTPD pretreatment inhibited SARS-CoV-2 infectivity and replication in African green monkey kidney cells infected with SARS-CoV-2-positive clinical samples (Madan T et al. 2021). The SFTPD:S interaction promotes formation of protein bridges, leading to the viral aggregation and clearance (Arroyo R et al. 2021).
The hydrophilic pulmonary SP-D (SFTPD) and SP-A (SFTPA) belong to the C-type lectin family. Members of the C-type lectin family contain an N-terminal collagen-like domain and a C-terminal carbohydrate recognition domain (CRD) (Kishore U et al. 2006). The CRD allows binding to various components, including carbohydrates, phospholipids or charge patterns found on microbes, allergens and dying cells, while the collagen region can interact with receptor molecules present on immune cells in order to initiate clearance mechanisms (Kishore U et al. 2006). SP-A and SP-D are known to bind to a range of microbial pathogens that invade the lungs (Eggleton P & Reid KB 1999; Crouch E & Wright JR 2001; McCormack FX1 & Whitsett JA 2002; Nayak A et al. 2012; Jakel A et al. 2013). SP-A and SP-D form large oligomeric structures to orchestrate the pulmonary innate immune defense by mechanisms that may involve binding and agglutinating pathogens (Kishore U et al. 2006; Zhang L et al. 2001). Use of exogenous SFTPD may prevent respiratory failure upon microbial infection including COVID-19 (Al-Ahdal MN et al. 2018; Cattel F et al. 2021;Ghati A et al. 2021).
This Reactome event shows binding of SFTPD oligomer to viral S (S3) within the S3:M:E:encapsidated SARS coronavirus genomic RNA: 7a:O-glycosyl 3a tetramer complex.
Inputs: SFTPD 12mer + S3:M:E:encapsidated SARS-CoV-2 genomic RNA: 7a:O-glycosyl 3a tetramer
Outputs: SFTPD:S3:M:E:encapsidated SARS-CoV-2 genomic RNA: 7a:O-glycosyl 3a tetramer
Compartment: extracellular region
Where:
  SFTPD 12mer = complex of 4 SFTPD trimer
  SFTPD trimer = complex of 3 SFTPD
  SFTPD:S3:M:E:encapsidated SARS-CoV-2 genomic RNA: 7a:O-glycosyl 3a tetramer = complex of SFTPD 12mer, S3:M:E:encapsidated SARS-CoV-2 genomic RNA: 7a:O-glycosyl 3a tetramer
References, PMID: 34054808, 34439781, 11181966, 16213021, 30105014, 11901176, 22701116, 23747872, 33390762, 33657448, 11278637, 33784482, 10047533

36. SARS-CoV-2 N binds NLRP3
The NLRP3 inflammasome is activated in response to SARS-CoV-2 infection and is associated with severity and outcomes in COVID-19 patients (Rodrigues TS et al. 2021; Stefano Toldo S et al. 2021; Pan P et al. 2021). The nucleocapsid protein (N) of SARS-CoV-2 was found to induce activation of the NLRP3 inflammasome (Pan P et al. 2021). Co-immunoprecipitation (Co-IP) assays showed that N interacted with the NLRP3 protein upon co-expression in human embryonic kidney 293T (HEK293T) cells and in human lung carcinoma A549 cells (Pan P et al. 2021). The binding of N to NLRP3 enhanced the interaction between NLRP3 and PYCARD (ASC) in a dose-dependent manner. Co-IP also revealed that viral N interacted with endogenous PYCARD (ASC) in the presence of NLRP3 in phorbol 12-myristate 13-acetate (PMA)-differentiated human monocytic (THP-1) cells. Moreover, confocal microscope analyses showed that N co-localized with NLRP3 and induced PYCARD speck formation in the cytoplasm of HEK293T, A549 cells. Similarly, N promoted oligomerization of PYCARD in THP-1 cells (Pan P et al. 2021). Expression of SARS-CoV-2 N induced cleavage and secretion of interleukin (IL)-1β as well as activation of caspase-1 in THP-1cells and HEK293T cells (Pan P et al. 2021). Further, viral N induced production of proinflammatory cytokines such as IL-1β, IL-6, TNF and CCL2, in human THP-1 cells and in the lung of mice injected with adenovirus-associated virus (AAV)-based vectors expressing SARS-CoV-2 N ((Pan P et al. 2021). Overall, these data suggest that SARS-CoV-2 N binds NLRP3 to promote the assembly and activation of the NLRP3 inflammasome.
Inputs: N dimer + NLRP3
Outputs: N:NLRP3
Compartment: cytosol
Where:
  N:NLRP3 = complex of N dimer, NLRP3
References, PMID: 33079210, 34341353, 33231615
Follows, from another pathway: Dimerisation of nucleoprotein

37. SARS-CoV-2 N binds to G3BP1,G3BP2
Stress granules (SGs) are dynamic large cytoplasmic mRNA-protein aggregates, formed in response to various stresses, including heat shock, oxidative stress, or viral infection. They can counter viral infection by insulating invaders and limiting viral mRNA translation. SARS-CoV-2 nucleocapsid (N) protein interacts with the SG core component G3BP1/2 (Nabeel-Shah et al. 2020; Gordon et al. 2020; Luo et al. 2021; Wang et al. 2021) and almost completely disrupts SG formation. GST pull-down assays with wild-type and truncated proteins indicated that a fragment from the N-terminal intrinsically disordered region (N-IDR, aa1–48) of N protein and the nuclear transport factor 2 (NTF2) domain of G3BP1are required for the interaction (Huang W et al. 2021). N protein impaired the interaction between G3BP1 and other SG-related proteins and led to SG reconstitution through phase separating with G3BP to occupy protein–protein interaction positions of G3BP (Huang W et al. 2021). It is proposed that N protein-mediated SG disassembly is crucial for SARS-CoV-2 production (Luo et al. 2021; Wang et al. 2021).
Inputs: G3BP1,G3BP2 + N dimer
Outputs: G3BP1,G3BP2:N
Compartment: cytosol
Where:
  G3BP1,G3BP2 = any of G3BP1, G3BP2
  G3BP1,G3BP2:N = complex of G3BP1,G3BP2, N dimer
References, PMID: 32353859, 33479219, 33495715, 34400613
Follows, from another pathway: Dimerisation of nucleoprotein

38. LARP1 binds SARS-CoV-2 RNA
La-related protein 1 (LARP1) binds the 7-methylguanosine triphosphate (m7Gppp) cap and adjacent 5’-terminal oligopyrimidine (5’TOP) motif of 5'TOP-bearing mRNAs that encode components of ribosome biogenesis (Tcherkezian J et al. 2014; Lahr RM et al. 2017). LARP1 can also bind to 3' terminus of poly(A) mRNA (Aoki K et al. 2013; Mattijssen S et al. 2021; Al-Ashtal HA et al. 2021). LARP1 regulates 5'TOP mRNA translation downstream of mTOR complex 1 (mTORC1) thus linking mTORC1 signalling to ribosome biogenesis (Fonseca BD et al. 2015; Tcherkezian J et al. 2014; Hong S et al. 2015; Lahr RM et al. 2017). Upon mTORC1 inhibition LARP1 has increased affinity for 5′TOP mRNAs (Fonseca BD et al. 2015), whereas mTORC1-mediated phosphorylation of LARP1 impairs RNA binding and regulatory function of LARP1 (Hong S et al. 2015; Jia JJ et al. 2021). LARP1 regulates 5'TOP mRNA translation via the C-terminal DM15 region (Lahr RM et al. 2017). It remains controversial whether LARP1 functions as a translation repressor (Fonseca BD et al. 2015; Lahr RM et al. 2017; Philippe L et al. 2018, 2020) or stabilizer of 5'TOP mRNAs (Aoki K et al. 2013; Tcherkezian J et al. 2014; reviewed in Berman AJ et al. 2021).
As an RNA-binding protein LARP1 was identified in the interactome of severe acute respiratory syndrome coronavirus type 2 (SARS-CoV-2) RNA (Schmidt N et al. 2021; Lee S et al. 2021; Flynn RA et al. 2021). Enhanced crosslinking and immunoprecipitation (eCLIP) data suggest that LARP1 may interact with pyrimidine-rich sites within SARS-CoV-2 RNA (Schmidt N et al. 2021). LARP1 deficiency in SARS-CoV-2-infected human embryonic kidney (HEK293) cells and human lung cancer (Calu-3) cells resulted in elevated levels of intracellular viral RNA (Schmidt N et al. 2021; Lee S et al. 2021). Contrarily, overexpression of LARP1 led to a reduction of viral growth. These data suggest that LARP1 functions as an antiviral host factor (Schmidt N et al. 2021; Lee S et al. 2021).
This Reactome event shows LARP1 binding to SARS-CoV-2 5'RNA.
Inputs: LARP1 [cytosol] + SARS-CoV-2 gRNA:RTC [double membrane vesicle viral factory outer membrane]
Outputs: LARP1:SARS-CoV-2 gRNA:RTC [double membrane vesicle viral factory outer membrane]
Where:
  SARS-CoV-2 gRNA:RTC = complex of RTC, m7G(5')pppAm-capped, polyadenylated SARS-CoV-2 genomic RNA (plus strand) (MN908947.3)
  RTC = complex of nsp7:nsp8:nsp12:nsp14:nsp10:nsp13:nsp15, nsp3:nsp4:nsp6, nsp16:nsp10
  nsp7:nsp8:nsp12:nsp14:nsp10:nsp13:nsp15 = complex of nsp7:nsp8:nsp12:nsp14:nsp10:nsp13, nsp15 hexamer
  nsp7:nsp8:nsp12:nsp14:nsp10:nsp13 = complex of 2 Helicase (rep)(5325-5925), nsp7:nsp8:nsp12:nsp14:nsp10
  nsp7:nsp8:nsp12:nsp14:nsp10 = complex of nsp7:nsp8:nsp12, nsp10:nsp14
  nsp7:nsp8:nsp12 = complex of nsp7:nsp8, nsp8, nsp12:2Fe4S4
  nsp7:nsp8 = complex of N6GMPLys-nsp7, nsp8
  N6GMPLys-nsp7 = any of N6GMPLys-pp1a-ns7 (ORF1ab), N6GMPLys-nsp7 (rep)
  N6GMPLys-pp1a-ns7 (ORF1ab): with N6-(phospho-5'-guanosine)-L-lysine at 3861
  N6GMPLys-nsp7 (rep): with N6-(phospho-5'-guanosine)-L-lysine at 3861
  nsp8 = any of pp1a-ns8 (ORF1ab), pp1ab-ns8 (rep)
  nsp12:2Fe4S4 = complex of 2 (4Fe-4S)(2+), pp1ab-nsp12 (rep)
  (4Fe-4S)(2+) = tetra-mu3-sulfido-tetrairon(2+)
  nsp10:nsp14 = complex of nsp10, pp1ab-nsp14 (rep)(5926-6452)
  nsp10 = any of pp1a-ns10 (ORF1ab), pp1ab-ns10 (rep)
  nsp15 hexamer = complex of 6 pp1ab-nsp15 (rep)(6453-6798)
  nsp3:nsp4:nsp6 = complex of nsp6, nsp3:nsp4
  nsp6 = any of pp1a-nsp6 (ORF1ab), pp1ab-nsp6 (rep)
  nsp3:nsp4 = complex of nsp4, nsp3
  nsp4 = any of pp1a-ns4 (ORF1ab) {N-glycosylated residue at 2871}, pp1ab-nsp4 (rep)(2764-3263) {N-glycosylated residue}
  nsp3 = any of pp1a-ns3 (ORF1ab) {N-glycosylated residue}, pp1ab-nsp3 (rep) {N-glycosylated residue}
  nsp16:nsp10 = complex of 2 Mg2+/Mn2+, pp1ab-nsp16 (rep)(6799-7096), nsp10
  Mg2+/Mn2+ = any of Mg2+, Mn2+
  LARP1:SARS-CoV-2 gRNA:RTC = complex of LARP1, SARS-CoV-2 gRNA:RTC
References, PMID: 28650797, 33989516, 31601159, 33398329, 32233986, 28379136, 24532714, 33349665, 25940091, 33743211, 32094190, 33292040, 23711370

39. SARS-CoV-2 9b binds IKBKG
The severe acute respiratory syndrome coronavirus type 2 (SARS-CoV-2) open reading frame 9b protein (ORF9b or 9b) localizes to the membrane of mitochondria to suppress host innate immunity downstream of the DDX58/IFIH1:MAVS signaling axis (Jiang HW et al. 2020; Gordon DE et al. 2020a; Wu J et al. 2021). Ectopic expression of viral 9b antagonized the antiviral type I IFN response during SARS-CoV-2 infection in primary human pulmonary alveolar epithelial cells (HPAEpiC) (Wu J et al. 2021). Similar findings were observed in infected human airway epithelium BEAS-2B and Calu-3 cells (Wu J et al. 2021). SARS-CoV-2 9b was found to target the nuclear factor κappa B (NF-κB) essential modulator (NEMO, also known as IKBKG). Co-immunoprecipitation assay identified interaction between 9b and IKBKG upon co-expression of tagged proteins in human embryonic kidney 293T (HEK293T) cells (Wu J et al. 2021). Further, overexpressed viral 9b co-localized with IKBKG in the cytoplasm of Sendai virus (SeV)-induced human lung adenocarcinoma NCI-H1299 cells. Mutagenesis revealed that the N-terminus of 9b mediates its interaction with IKBKG upon viral infection. The viral 9b protein inhibited the K63-linked ubiquitination of IKBKG in a dose-dependent manner upon co-expression of 9b, IKBKG and ubiquitin (Ub) in virally stimulated HEK293T (Wu J et al. 2021). These data suggest that the mitochondria-associated SARS-CoV-2 9b (ORF9b) protein binds IKBKG to disrupt the K63-linked polyubiquitination of IKBKG and the activation of the IKK complex (Wu J et al. 2021).
Inputs: 9b homodimer [mitochondrial outer membrane] + CHUK:IKBKB:IKBKG [cytosol]
Outputs: 9b:IKK complex [mitochondrial outer membrane]
Where:
  9b homodimer = complex of 2 9b
  CHUK:IKBKB:IKBKG = complex of CHUK, IKBKG, IKBKB
  9b:IKK complex = complex of 9b homodimer, CHUK:IKBKB:IKBKG
References, PMID: 33567255, 33060197, 32728199
Follows, from another pathway: 9b homodimer localizes to the mitochondrial outer membrane

40. TLR8 dimer binds SARS-CoV-2 GU-rich ssRNA
Endosomal recognition of viral single stranded (ss) RNA occurs by means of toll-like receptor 7 (TLR7) and TLR8. TLR7 and TLR8 detect GU-rich ssRNA sequences from the viral genomes of orthomyxovirus (influenza A), lentivirus (human immunodeficiency virus-1, HIV-1), vesiculovirus (vesicular stomatitis virus, VSV), enterovirus (coxsackie B virus), flavivirus (HCV and WNV) and betacoronavirus (severe acute respiratory syndrome-associated coronavirus type 1, SARS-CoV-1 and SARS-CoV-2) (Hemmi H et al. 2002; Jurk M et al. 2002; Diebold SS et al. 2004; Heil F et al. 2004; Cervantes-Barragan L et al. 2007; Li Y et al. 2013; Scheuplein VA et al. 2015; Campbell GR et al. 2021; reviewed in Lester SN & Li K 2014). Specifically, GU-rich ssRNA derived from SARS‑CoV‑1 induced mononuclear phagocytes to release considerable levels of pro‑inflammatory cytokines TNF‑a, IL‑6 and IL‑12 via TLR7 and TLR8 (Li Y et al. 2013). Bioinformatics scanning techniques showed that the SARS‑CoV‑2 genome contains a large number of fragments that could be recognized by TLR7/TLR8 (Moreno‑Eutimio MA et al. 2020; Salvi V et al. 2021). In human macrophages, GU-rich RNA derived from SARS-CoV-2, SARS-CoV-1, and HIV-1 triggered TLR8-mediated pro-inflammatory responses leading to activation of the NLRP3 inflammasome and IL-1β secretion (Campbell GR et al. 2021). In human monocyte-derived DCs, TLR8 recognized SARS-CoV-2 ssRNA (Salvi V et al. 2021). These results are consistent with studies showing that SARS-CoV-2 infection induces activation of human pDC via IRAK4 and UNC93B1, the molecules involved in the endosomal TLR7, TLR8 and TLR9 signaling pathways (Onodi F et al. 2021).Upon engagement of ssRNAs in endosomes, TLR7 and TLR8 initiate the MyD88‑dependent pathway, leading to production of type I and type III IFNs and proinflammatory mediators via activation of IRF7 and NF‑κB, respectively (reviewed in Lester SN & Li K 2014). Although TLR7 and TLR8 share structural homology and both sense viral GU-rich ssRNA, their binding affinities to TLR7/TLR8 ligands may differ (Li Y et al. 2013; Campbell GR et al. 2021). TLR7‑specific ligands generally induce IFN‑regulated cytokines, but TLR8‑specific ligands lead primarily to the production of proinflammatory cytokines (Gorden KB et al. 2005).
This Reactome event shows interaction between human TLR8 and SARS-CoV-2 ssRNA.
Inputs: TLR8 dimer [endosome membrane] + SARS-CoV-2 GU-rich ssRNA [endosome lumen]
Outputs: TLR8 dimer:SARS-CoV-2 ssRNA [endosome membrane]
Where:
  TLR8 dimer = complex of 2 TLR8
  TLR8 dimer:SARS-CoV-2 ssRNA = complex of TLR8 dimer, SARS-CoV-2 GU-rich ssRNA
References, PMID: 14976261, 15661881, 11812998, 25609809, 33533916, 32361001, 14976262, 23123977, 24316048, 16985170, 33718825, 34375313, 12032557
Leads on, in another pathway, to: MyD88 interacts with the activated TLR receptor 7, 8 or 9

41. C-ter TLR7 dimer binds SARS-CoV-2 GU-rich ssRNA
Endosomal recognition of viral single stranded (ss) RNA occurs by means of toll-like receptor 7 (TLR7) and TLR8. TLR7 and TLR8 detect GU-rich ssRNA sequences from the viral genomes of orthomyxovirus (influenza A), lentivirus (human immunodeficiency virus-1, HIV-1), vesiculovirus (vesicular stomatitis virus, VSV), enterovirus (coxsackie B virus), flavivirus (HCV and WNV) and betacoronavirus (severe acute respiratory syndrome-associated coronavirus type 1, SARS-CoV-1 and type 2, SARS-CoV-2) (Hemmi H et al. 2002; Jurk M et al. 2002; Diebold SS et al. 2004; Heil F et al. 2004; Cervantes-Barragan L et al. 2007; Li Y et al. 2013; Scheuplein VA et al. 2015; Campbell GR et al. 2021; reviewed in Lester SN & Li K 2014). Specifically, GU-rich ssRNA derived from SARS‑CoV‑1 induced mononuclear phagocytes to release considerable levels of pro‑inflammatory cytokines TNF‑a, IL‑6 and IL‑12 via TLR7 and TLR8 (Li Y et al. 2013). Bioinformatics scanning techniques showed that the SARS‑CoV‑2 genome contains a large number of fragments that could be recognized by TLR7/TLR8 (Moreno‑Eutimio MA et al. 2020; Salvi V et al. 2021). SARS-CoV-2 ssRNA increased NF-kappaB luciferase reporter activity in TLR7 or TLR8-expressing human embryonic kidney 293 (HEK293T) cells (Salvi V et al. 2021). In addition, NF-kappaB phosphorylation was reduced by TLR7 inhibitor Pepinh-MYD and TLR7-specific siRNA in a lung multicellular spheroid model formed by human lung epithelial Calu-3 cells and human lung-derived fibroblasts MRC-5 (Bortolotti D et al. 2021). TLR7 is thought to recognize SARS-CoV-2 ssRNA in human plasmacytoid DCs (pDCs) (Salvi V et al. 2021). These results are consistent with studies showing that SARS-CoV-2 infection induces activation of human pDC via IRAK4 and UNC93B1, the molecules involved in the endosomal TLR7, TLR8 and TLR9 signaling pathways (Onodi F et al. 2021). Further, inborn TLR7 variants are associated with impaired IFN responses in COVID-19 patients (van der Made CI et al. 2020; Asano T et al. 2021). These data suggest that TLR7 is activated by SARS-CoV-2 ssRNA. Upon engagement of ssRNAs in endosomes, TLR7 and TLR8 initiate the MyD88‑dependent pathway, leading to production of type I and type III IFNs and proinflammatory mediators via activation of IRF7 and NF‑κB, respectively (reviewed in Lester SN & Li K 2014). Although TLR7 and TLR8 share structural homology and both sense viral GU-rich ssRNA, their binding affinities to TLR7/TLR8 ligands may differ (Li Y et al. 2013; Campbell GR et al. 2021). TLR7‑specific ligands generally induce IFN‑regulated cytokines, but TLR8‑specific ligands lead primarily to the production of proinflammatory cytokines (Gorden KB et al. 2005).
This Reactome event shows interaction between human TLR7 and SARS-CoV-2 ssRNA.
Inputs: C-ter TLR7 dimer [endosome membrane] + SARS-CoV-2 GU-rich ssRNA [endosome lumen]
Outputs: TLR7 dimer:SARS-CoV-2 ssRNA [endosome membrane]
Negative regulators: C-ter TLR7 dimer:HCQ [endosome membrane]
Where:
  C-ter TLR7 dimer = complex of 2 C-ter TLR7
  TLR7 dimer:SARS-CoV-2 ssRNA = complex of C-ter TLR7 dimer, SARS-CoV-2 GU-rich ssRNA
  C-ter TLR7 dimer:HCQ = complex of C-ter TLR7 dimer, HCQ
  HCQ = hydroxychloroquine [Guide to Pharmacology:7198]
References, PMID: 14976261, 15661881, 11812998, 25609809, 33533916, 32361001, 14976262, 23123977, 24316048, 32706371, 16985170, 34375313, 33718825, 34576716, 34413140, 12032557
Leads on, in another pathway, to: MyD88 interacts with the activated TLR receptor 7, 8 or 9

42. SARS-CoV-2 3CLpro dimer cleaves TAB1
SARS-CoV-2 nsp5 protease (3CLpro) specifically cleaves TAB1 at two sites and decreases its level in SARS-CoV-2 infected cells. Mutants with inhibited 3CLpro activity show no decrease in TAB1 levels (Moustaqil et al, 2021). Intact TAB1 is part of a complex that regulates the activity of TAK1, a regulator of the NFκB pathway and the signaling through the MAP kinases pathway in response to different stimuli and upon viral and bacterial infections (Dai et al, 2012; Malireddi et al, 2019).
Inputs: TAB1 + 2 H2O
Outputs: TAB1(1-444) + TAB1(1-132) + TAB1(133-504) + TAB1(445-504)
Compartment: cytosol
Catalyst: 3CLp dimer, cysteine-type endopeptidase activity (EC 3.4.22.-)
Where:
  3CLp dimer = complex of 2 nsp5
  nsp5 = any of pp1a-3CL (ORF1ab), pp1ab-nsp5 (rep)
References, PMID: 31850239, 22941947, 33372854
Follows, from another pathway: 3CLp forms a homodimer

43. SARS-CoV-2 3a induces potassium efflux
SARS-CoV-2 viroporin 3a (ORF3a) is a membrane protein that translocates to the plasma membrane and probably, via shedding like SARS-CoV-1 3a, to other cells. It forms a homotetrameric inward-rectifying potassium ion channel which is inhibited by barium ions. Blocking potassium efflux from the cell impaired protein 3a's ability to trigger assembly of both ASC-independent and -dependent NLRP3 inflammasomes, upon infection of A549 and HEK-293T cells with SARS-CoV-2 (Xu et al, 2020).
Inputs: K+ [cytosol]
Outputs: K+ [extracellular region]
Catalyst: O-glycosyl 3a tetramer [plasma membrane], inward rectifier potassium channel activity
References, PMID: 35066302
Follows, from another pathway: 3a localizes to the cell membrane

44. CNBP binds SARS-CoV-2 G-rich RNA
The CCHC-type zinc finger nucleic acid-binding protein (also known as cellular nucleic acid-binding protein CNBP, ZNF9) is a single-stranded (ss) DNA or RNA binding protein that preferentially binds guanine (G)-rich elements in the target nucleic acid sequences. G-rich DNA or RNA can fold into non-canonical four-stranded secondary structures named G-quadruplexes (G4). CNBP was shown to regulate gene expression both at transcriptional and translational levels through unfolding G4 structures (Benhalevy D et al. 2017; David AP et al. 2019). G4 motifs in DNA and RNA have been found in genomes of various species (Marsico G et al. 2019; Wu F et al. 2021). Human coronaviruses, including severe acute respiratory syndrome coronavirus 2 (SARS-CoV-2) also harbor G4 in their genomes (Cui H & Zhang L 2020; Ji D et al. 2021; Zhao C et al. 2021; Bezzi G et al. 2021; Miclot T et al. 2021). Enhanced crosslinking and immunoprecipitation (eCLIP) data suggest that CNBP directly binds to SARS-CoV-2 gRNA in SARS-CoV-2-infected human hepatocyte-derived cellular carcinoma Huh-7 cells (Schmidt N et al. 2021). Electrophoretic mobility shift assays (EMSAs) showed that CNBP can bind to several G4s identified within the positive-sense and negative-sense gRNA strands of SARS-CoV-2 (Bezzi G et al. 2021). Circular dichroism spectroscopy showed that CNBP is capable of unfolding the G4s structures in SARS-CoV-2 gRNA. CNBP deficiency in SARS-CoV-2-infected Huh-7 cells resulted in elevated levels of intracellular viral RNA (Schmidt N et al. 2021). These data suggest that CNBP may act as a direct regulator of SARS-CoV-2 viral replication (Bezzi G et al. 2021).
This Reactome event shows CNBP binding to G-rich elements in SARS-CoV-2 gRNA. The RNA binding activity of CNBP is downregulated by PRMT1-mediated methylation at R25 and R27 (Wei HM et al. 2014).
Inputs: SARS-CoV-2 G-rich RNA:RTC [double membrane vesicle viral factory outer membrane] + CNBP [cytosol]
Outputs: CNBP:SARS-CoV-2 G-rich RNA:RTC [double membrane vesicle viral factory outer membrane]
Negative regulators: MeR25,27-CNBP [cytosol]
Where:
  SARS-CoV-2 G-rich RNA:RTC = any of SARS-CoV-2 gRNA complement (minus strand):RTC, SARS-CoV-2 gRNA:RTC
  SARS-CoV-2 gRNA complement (minus strand):RTC = complex of m7G(5')pppAm-capped SARS-CoV-2 genomic RNA complement (minus strand) (MN908947.3), RTC
  m7G(5')pppAm-capped SARS-CoV-2 genomic RNA complement (minus strand) (MN908947.3): with 5'-end (N7-methyl 5'-triphospho-guanosine)-(2'-O-methyl-adenosine)(2−) residue at 29903
  CNBP:SARS-CoV-2 G-rich RNA:RTC = complex of SARS-CoV-2 G-rich RNA:RTC, CNBP
  MeR25,27-CNBP: with omega-N-methyl-L-arginine at 25, omega-N-methyl-L-arginine at 27
References, PMID: 33483610, 33349665, 34652910, 32484220, 32939952, 28329689, 33193156, 30892612, 24726729, 33807682, 31219592

45. SARS-CoV-2 E pentamer transports Ca2+
This SARS-CoV-2 event was manually inferred from the event of homologous SARS-CoV-1 E protein, which forms Ca2+ permeable protein‑lipid channels in ERGIC/Golgi membranes (Nieto‑Torres JL et al. 2015). The E protein of SARS-CoV-2 shares a high level of homology with SARS-CoV-1 (Cao Y et al. 2021). NMR spectroscopy identified the pentameric structure of transmembrane domain of SARS‐CoV‐2 E protein in lipid bilayers (Mandala VS et al. 2020). Further, hexamethylene amiloride (HMA), an ion channel blocker, was found to bind to the N-terminal region of SARS-CoV-2 E protein and reduced infection in SARS-CoV-2-infected African green monkey kidney Vero E6 cells (Park SH et al. 2021). Computational electrophysiology simulations further confirmed that the E protein forms a functional ion channel (Cao Y et al. 2020). Release of Ca2+ from ERGIC/Golgi lumen to the cytosol disrupts Ca2+ balance within cells contributing to the activation of the NLRP3 inflammasome (reviewed by Zhou Y et al. 2020).
This Reactome event describes the ion channel activity of the SARS-CoV-2 E protein, although it remains to be shown in vivo.
Inputs: Ca2+ [Golgi lumen]
Outputs: Ca2+ [cytosol]
Catalyst: Ub-3xPalmC-E pentamer [Golgi membrane], monoatomic cation channel activity
References, PMID: 33813796, 32423023, 33177698, 26331680, 34003853, 33173781
Follows, from another pathway: E pentamer is transported to the Golgi

46. SARS-CoV-2 N binds MASP2
The nucleocapsid (N) protein of SARS-CoV-2 was shown to bind to mannose binding lectin (MBL)-associated serine protease 2 (MASP2) (Ali YM et al. 2021; Gao T et al. 2020, 2022). The protease activity of MASP2 cleaves complement components C2 and C4 leading to the complement activation via the lectin pathway. The binding of viral N to MASP2 is thought to promote MASP2-mediated cleavage of C4 (Ali YM et al. 2021; Gao T et al. 2022) and C2 (Kang S et al. 2021) leading to the hyperactivation of the complement system. In addition to triggering complement activation, MASP2 may promote fibrin clot formation by cleavage of prothrombin to form activated thrombin (Krarup A et al. 2007; Bumiller-Bini V et al. 2021). Dysregulation of the complement and coagulation cascades is associated with inflammatory disorders such as thromboinflammation and correlate with COVID-19 severity (Margo C et al. 2020; Ramlall V et al. 2020; Defendi F et al. 2021; Sinkovits G et al. 2021; Li Q & Chen Z 2021; Taoufik Y et al. 2021; Higashikuni Y et al. 2021; Bekassy Z et al. 2021). In vitro and ex vivo enzyme kinetic studies revealed that the SARS-CoV-2 N protein elevated maximal velocity (Vmax) of MASP2-catalyzed cleavage of C2 and increased Vmax:Km (Michaelis constant) ratio values, suggesting that the specificity constant (Kcat/Km) of MASP2 to substrates is increased in the presence of the viral N protein (Kang S et al. 2021). Treatment with the N protein-specific monoclonal antibody decreased Vmax of MASP2 in a dose-dependent manner (Kang S et al. 2021). Further, protein-protein docking studies and molecular dynamics simulations predicted the regions involved in the interaction between MASP2 and viral N-proteins originated from SARS-CoV-1, MERS-CoV and SARS-CoV-2 and identified possible druggable sites within the binding region of MASP2 (Flude BM et al. 2021). Monoclonal antibody that specifically targets MASP2 inhibited lectin pathway activation in vitro (Ali YM et al. 2021; Elhadad S et al. 2021; Gao T et al. 2022), in an LPS-induced inflammatory mouse model (Gao T et al., 2022) and prevented COVID-19-related endothelial cell damage, hyperinflammation and coagulation dysfunction in patients (Rambaldi A et al. 2020).
This Reactome event shows binding of SARS-CoV-2 N to human MASP2 (Ali YM et al. 2021; Gao T et al. 2022). However, the role of the viral N protein in MASP2 activation remains poorly understood, with studies reporting contradictory findings regarding its interaction with MASP2 (Bally I et al., 2024; Kocsis A et al., 2024).
Inputs: N dimer [viral capsid] + MBL2 dodecamer:MASP1 dimer:MASP2-1 dimer [extracellular region]
Outputs: N:MBL2 dodecamer:MASP1 dimer:MASP2-1 dimer [extracellular region]
Where:
  N:MBL2 dodecamer:MASP1 dimer:MASP2-1 dimer = complex of MBL2 dodecamer, MASP2-1 dimer, N dimer, MASP1 dimer
References, PMID: 33976229, 33729332, 34759348, 33671334, 32747830, 32299776, 34630382, 33841446, 32943233, 34567008, 34769508, 36100602, 32681658, 17637839, 33811541, 38911852, 39000451, 34290717

47. SARS-CoV-2 dsRNA binds to RIG-I
The replication strategy of SARS-CoV-2 can generate double-stranded RNA (dsRNA) intermediates, that may act as pathogen-associated molecular patterns (PAMPs) recognized by cytoplasmic pattern recognition receptor (PRR) such as antiviral innate immune response receptor RIG-I (also known as DEAD box protein 58, DDX58). DDX58 recognizes short dsRNAs. Viral RNA binding provokes a change in DDX58 conformation exposing the caspase activation and recruitment domain (CARD) leading to DDX58 oligomerization, allowing it to interact with mitochondrial antiviral‑signaling protein (MAVS, IPS‑1).
Gene ablation using CRISPR/Cas9 showed that both DDX58 and IFIH1 sense severe acute respiratory syndrome coronavirus type 2 (SARS-CoV-2) infection in human embryonic kidney HEK293T cells (Kouwaki T et al. 2021). Similar findings were reported for SARS-CoV-2-infected human adenocarcinoma-derived lung epithelial Calu-3 cells (Thorne LG et al. 2021). On the contrary, several studies showed that depletion of DDX58 had no effect in infected Calu-3 cells (Sampaio NG et al. 2021; Yin X et al. 2021; Rebendenne A et al. 2021). Another group reported that the helicase domain of DDX58 interacts with the 3′ UTR of the SARS-CoV-2 RNA in human lung epithelial cells, though this interaction failed to activate the ATPase activity of DDX58 and binding to MAVS (Yamada T et al. 2021). DDX58 (RIG-I), along with other proteins associated to virus infection (MAVS, TRAFs), were differentially expressed in COVID-19 patients vs healthy controls (Leng L et al. 2020). This Reactome event describes binding of DDX58 (RIG-I) to SARS-CoV-2 dsRNA intermediates, however the role of DDX58 in the antiviral innate immune response to SARS-CoV-2 remains elusive.
Inputs: 2 DDX58 (RIGI) [cytosol] + SARS-CoV-2 gRNA:RTC:nascent RNA minus strand [double membrane vesicle viral factory outer membrane] + 2 ATP [cytosol]
Outputs: SARS-CoV-2 dsRNA intermediates:DDX58 [double membrane vesicle viral factory outer membrane]
Negative regulators: RTC [double membrane vesicle viral factory outer membrane] (active unit: pp1ab-nsp14 (rep)(5926-6452), pp1ab-nsp16 (rep)(6799-7096))
Where:
  SARS-CoV-2 gRNA:RTC:nascent RNA minus strand = complex of SARS-CoV-2 gRNA:RTC, SARS-CoV-2 nascent genomic RNA complement (minus strand) (MN908947.3)
  SARS-CoV-2 dsRNA intermediates:DDX58 = complex of 2 DDX58 (RIGI), SARS-CoV-2 gRNA:RTC:nascent RNA minus strand, 2 ATP
References, PMID: 15208624, 33060566, 33976430, 33514628, 34211037, 33440148, 34249006, 34101213

48. SARS-CoV-2 nsp6 binds TBK1
Viral infection and stimulation of pattern-recognition receptors such as the toll-like receptor 3 (TLR3) in the endosomes or the RIG-I-like receptors in the cytosol leads to the activation of the IKK-related TANK binding kinase 1 (TBK1). TBK1 in turn phosphorylates the interferon regulatory factor 3 (IRF3). The phosphorylated IRF3 forms a dimer and translocates to the nucleus, activating the transcription of type I IFN (IFN-I) genes (Tu D et al. 2013). Non-structural protein 6 (nsp6) originated from severe acute respiratory syndrome coronavirus 2 (SARS-CoV-2) was found to interact with TBK1 in human embryonic kidney 293 (HEK293) cells, that were co-transfected with plasmids expressing TBK1 and tagged nsp6 (Xia H et al. 2020). Viral nsp6 antagonized IFN-I production in HEK293 cells by binding to TBK1 and suppressing phosphorylation of IRF3 (Xia H et al. 2020).
Inputs: nsp6 [double membrane vesicle viral factory outer membrane] + TBK1 [cytosol]
Outputs: TBK1:pp1ab-nsp6 [double membrane vesicle viral factory outer membrane]
Where:
  TBK1:pp1ab-nsp6 = complex of nsp6, TBK1
References, PMID: 32979938, 23453972
Follows, from another pathway: Nsp3, nsp4, and nsp6 produce replicative organelles

Genes (122): AAAS, ATG14, B2M, BECN1, CHUK, CNBP, CREBBP, G3BP1, G3BP2, HLA-A, HLA-B, HLA-C, HLA-E, HLA-F, HLA-G, HLA-H, HSP90AA1, HSP90AB1, IFIH1, IFNA1, IFNA10, IFNA14, IFNA16, IFNA17, IFNA2, IFNA21, IFNA4, IFNA5, IFNA6, IFNA7, IFNA8, IFNAR1, IFNAR2, IFNB1, IKBKB, IKBKE, IKBKG, IL17A, IL17F, IL17RA, IL17RC, IRAK1, IRAK2, IRF3, IRF7, ISG15, JAK1, KPNA2, LARP1, MAP3K7, MASP1, MASP2, MAVS, MBL2, NDC1, NLRP12, NLRP3, NOD1, NOD2, NUP107, NUP133, NUP153, NUP155, NUP160, NUP188, NUP205, NUP210, NUP214, NUP35, NUP37, NUP42, NUP43, NUP50, NUP54, NUP58, NUP62, NUP85, NUP88, NUP93, NUP98, PIK3C3, PIK3R4, POM121, POM121C, PTPN11, PTPN6, RAE1, RANBP2, RIGI, RIPK2, RNF135, SAR1B, SEC13, SEC23A, SEC24A, SEC24B, SEC24C, SEC24D, SEH1L, SFTPD, SIKE1, STAT1, STAT2, STING1, TAB1, TAB2, TAB3, TBK1, TKFC, TLR1, TLR2, TLR7, TLR8, TOMM70, TPR, TRAF3, TRAF6, TRIM25, TRIM4, TYK2, UBE2N, UBE2V1
Severe acute respiratory syndrome coronavirus 2 genes: 3a, 6, 7a, 8, 9b, E, M, MN908947.3, N, ORF1ab, S, rep

Name of the pathway: SARS-CoV-2 activates/modulates innate and adaptive immune responses
Reactome R-HSA-9705671

Part of: SARS-CoV-2-host interactions

Coronaviruses (CoVs) are positive-sense RNA viruses that replicate in the interior of double membrane vesicles (DMV) in the cytoplasm of infected cells (Stertz S et al. 2007; Knoops K et al. 2008; V'kovski P et al. 2021). The viral replication and transcription are facilitated by virus-encoded non-structural proteins (SARS-CoV-2 nsp1–nsp16) that assemble to form a DMV-bound replication-transcription complex (RTC) (V'kovski P et al. 2021). The replication strategy of CoVs can generate both single-stranded RNA (ssRNA) and double-stranded RNA (dsRNA) species, that may act as pathogen-associated molecular patterns (PAMPs) recognized by pattern recognition receptor (PRR) such as toll-like receptor 7 (TLR7) and TLR8, antiviral innate immune response receptor RIG-I (also known as DEAD box protein 58, DDX58) and interferon-induced helicase C domain-containing protein 1 (IFIH1, also known as MDA5) (Salvi V et al. 2021; Campbell GR et al. 2021; Rebendenne A et al. 2021). The activated PRRs trigger signaling pathways to produce type I and type III interferons IFNs and proinflammatory mediators that perform antiviral functions. This Reactome module describes the mechanisms underlying PRR-mediated sensing of the severe acute respiratory syndrome coronavirus type 2 (SARS-CoV-2) infection. First, endosomal recognition of viral ssRNA occurs by means of TLR7 and TLR8, which detect GU-rich ssRNA sequences (Salvi V et al. 2021; Campbell GR et al. 2021). Second, SARS-CoV-2 dsRNA replication intermediates can be recognized by cytoplasmic receptors DDX58 and IFIH1 which bind to mitochondrial antiviral-signaling protein (MAVS, IPS-1) to induce the IFN-mediated antiviral response (Rebendenne A et al. 2021; Yin X et al. 2021). In addition, SARS-CoV-2 E can be sensed by TLR2 (Zheng M et al. 2021). Further, cellular nucleic acid-binding protein (CNBP) and La-related protein 1 (LARP1) can directly bind SARS-CoV-2 gRNA to repress SARS-CoV-2 replication (Schmidt N et al. 2021). This module also describes several strategies developed by SARS-CoV-2 to evade or alter host immunity, including escaping innate immune sensors, inhibiting IFN production and signaling, and evading antiviral function of IFN stimulated gene (ISG) products. For example, SARS-CoV-2 encodes nsp14 and nsp16 which possess guanine-N7-methyltransferase activity and 2’-O-methyl-transferase activity respectively (Ogando NS et al. 2020; Krafcikova P et al. 2020; Viswanatha T et al. 2020; Lin S et al. 2021; Yan L et al. 2021). In human coronaviruses nsp14 generates 5' cap-0 viral RNA (m7GpppN, guanine N7-methylated) and nsp16 further methylates cap-0 viral RNA. These viral RNA modifications mimic the 5'-cap structure of host mRNAs allowing the virus to efficiently evade recognition by cytosolic DDX58 and IFIH1 (Chen Y et al. 2009, 2011; Daffis S et al. 2010, shown for CoVs such as SARS-CoV-1 and MERS-CoV). Structural studies and computational analysis suggest that properties and biological functions of SARS-CoV-2 nsp14 and nsp16 could be very similar to these of SARS-CoV-1 (Rosas-Lemus M et al. 2020; Lin S et al. 2020; Viswanathan T et al. 2020; Krafcikova P et al. 2020; Jiang Y et al. 2020; Wilamowski M et al. 2021). Further, the uridylate‐specific endoribonuclease (EndoU) activity of SARS-CoV-2 nsp15 degrades viral RNA to hide it from innate immune sensors (Frazier MN et al. 2021). Moreover, SARS-CoV-2 encodes several proteins that directly bind to host targets associated with SARS‑CoV‑2 infection and cytokine production (Shin D et al. 2020; Viswanathan T et al. 2020; Xia H et al. 2020; Matsuyama T et al. 2020; Yuen CK et al. 2020; reviewed by Park A & Iwasaki A 2020). This Reactome module describes several such binding events and their consequences. For example, as a deubiquitinating and deISGylating enzyme, viral nsp3 binds to and removes ISG15 from signaling proteins such as IRF3 and IFIH1 thereby modulating the formation of signaling complexes and the activation of IRF3/7 and NF-kappaB (Liu CQ et al. 2021). Binding of SARS-CoV-2 nsp6, nsp13 or membrane (M) protein to cytosolic TBK1 prevents IRF3/7 activation and inhibits IFN production downstream of DDX58, IFIH1, MAVS and STING signaling pathways (Xia H et al. 2020; Sui L et al. 2021). Next, M protein targets MAVS to prevent the formation of the MAVS signalosome complex and thereby inhibits downstream signaling pathways of DDX58 and IFIH1 (Fu YZ et al. 2021). Binding of SARS-CoV-2 nucleocapsid (N) protein to E3 ubiquitin ligase TRIM25 inhibits TRIM25-mediated DDX58 ubiquitination and the DDX58 signaling pathway (Gori SG et al. 2021). N interacts with NLRP3 to promote the assembly and activation of the NLRP3 inflammasome (Pan P et al. 2021). The interaction between viral N and MASP2 promotes MASP2-mediated cleavage of C4 (Ali YM et al. 2021) and C2 (Kang S et al. 2021) leading to the hyperactivation of the complement system. Besides, viral N promotes NF-kappaB activation by targeting signaling complexes of TAK1 and IKK (Wu Y et al. 2021). The ion channel activities of accessory protein ORF3a or 3a (open reading frame 3a) and SARS‑CoV‑2 envelope (E) protein contribute to activation of the NLRP3 inflammasome leading to highly inflammatory pyroptotic cell death (based on findings for SARS-CoV-1, Siu KL et al. 2019). SARS-CoV-2 nsp5 protease (3CLpro) cleaves TAB1, a component of the TAK1 complex, thus inhibiting NF-kappaB activation (Moustaqil M et al .2021). 3CLpro targets NLRP12 which modulates the expression of inflammatory cytokines through the regulation of the NFkappaB and MAPK pathways (Moustaqil M et al. 2021). SARS-CoV-2 6 (ORF6) interacts with importin KPNA2 and components of the nuclear pore complex, NUP98 and RAE1, to block nuclear translocation of IRF3, STAT1 and STAT2 (Xia H et al. 2020; Miorin L et al. 2020). SARS-CoV-2 9b (ORF9b) inhibits the MAVS-mediated production of type I IFNs by targeting TOMM70 on the mitochondria (Jiang HW et al. 2020). Binding of mitochondrial viral 9 to IKBKG prevents MAVS-dependent NF-kappaB activation (Wu J et al. 2021). Although the evasion mechanisms are mainly conserved between SARS-CoV-1 and SARS-CoV-2 (Gordon DE et al. 2020), studies identified SARS-CoV-2-specific modulations of host immune response that may contribute to pathophysiological determinants of COVID-19 (Gordon DE et al. 2020; Schiller HB et al. 2021). This Reactome module describes several virus-host interactions identified in cells during SARS-CoV-2, but not SARS-CoV-1, infection. For example, SARS-CoV-2 8 (ORF8) regulates the expression of class I MHC on the surface of the infected cells through an autophagy-dependent lysosomal degradation of class I MHC (Zhang Y et al. 2021). At the plasma membrane, binding of secreted viral 8 to IL17RA activates IL17 signaling pathway leading to an increased secretion of cytokines/chemokines thus contributing to cytokine storm during SARS-CoV-2 infection (Lin X et al. 2021). Furthermore, SARS-CoV-2-host interactome and proteomics studies identified various human proteins that are targeted by SARS-CoV-2 proteins (Gordon DE et al. 2020a, b; Bojkova D et al. 2020; Stukalov A et al. 2021; Li J et al. 2021; Messina F et al. 2021). This Reactome module does not cover all identified SARS-CoV-2–human interactions; the module describes those associations that were functionally validated.
References, PMID: 33723527, 34385425, 34209845, 32529952, 34571706, 34022154, 34403466, 33845483, 33060197, 33116300, 33097660, 33110251, 33349665, 34375313, 33718825, 33037393, 32838362, 32511376, 32464097, 33567255, 33976229, 34143953, 33972410, 33514628, 33440148, 32726803, 33372854, 32734714, 32938769, 32408336, 32709887, 33895773, 33956156, 32726355, 33016237, 32353859, 34452305, 32979938, 34084167, 34341353, 34155406, 33727702, 32709886, 32728199, 34290717